# NAD-dependent malic enzyme (sfcA, b1479, UniProt P26616); also called NAD-ME

Organism: Escherichia coli K-12 MG1655
EC: 1.1.1.38
General function: Involved in oxidoreductase activity
Specific function: (S)-malate + NAD(+) = pyruvate + CO(2) + NADH

## Reactions
L-Malic acid + NAD => Carbon dioxide + NADH + Pyruvic acid

## Metabolites
Carbon dioxide; Hydrogen ion; L-Malic acid; NAD; NADH; Pyruvic acid

## Gene Ontology
Function: binding; catalytic activity; cation binding; ion binding; malate dehydrogenase activity; malic enzyme activity; metal ion binding; NAD or NADH binding; nucleotide binding; oxidoreductase activity; oxidoreductase activity, acting on CH-OH group of donors; oxidoreductase activity, acting on the CH-OH group of donors, NAD or NADP as acceptor
Process: carboxylic acid metabolic process; cellular metabolic process; dicarboxylic acid metabolic process; malate metabolic process; metabolic process; organic acid metabolic process; oxidation reduction; oxoacid metabolic process

## References
PMID 9097039, PMID 9278503, PMID 16738553, PMID 2199308